Pathway figure: IL-6/STAT3 Is a Promising Therapeutic Target for Hepatocellular Carcinoma
Paper: IL-6/STAT3 Is a Promising Therapeutic Target for Hepatocellular Carcinoma. Junnv Xu, et al. Front Oncol. 2021;11:760971. PMC8714735, F1
Candidate Homo sapiens genes, from OCR of the figure and alias matching: IL6ST, LRPPRC, IL6, IL6R

Caption: Production source and main signaling pathway of IL-6. IL-6 transduction is mainly produced by monocytes, macrophages, T cells, B cells, fibroblasts, etc. IL-6R binds to the surface of the cellular membrane through the classical pathway. In the signaling transduction pathway, IL-6 binds to sIL-6R and then initiates signaling transduction.
